Proposed model for the role of autophagy
Activation of the mTOR signaling pathway in breast cancer MCF-7 cells by a peptide derived from Porphyra yezoensis. SU-JIN PARK, et al. Oncol Rep. 2015 Jan;33(1):19-24. PMC4254673, Figure 6

Proposed model for the role of autophagy. The process of autophagy is regulated by autophagy-related genes (Atg) and their homologs in various eukaryotic cells. The diagram shows the primary stages of autophagosome development, including phagophore formation, elongation, autophagosome formation and its fusion with the lysosome (Pattingre et al, 2008) ().

Possible Homo sapiens genes, matched automatically to the figure's text: GABARAPL2, PNPLA2, MAP1LC3A
